Data on one enzyme class from the literature (BRENDA) (part 14 of 17)

Carrillo-Garcia, C.; Suh, Y.; Obernier, K.; Mandl, G.H.; Ciccolini, F. Multipotent precursors in the anterior and hippocampal subventricular zone display similar transcription factor signatures but their proliferation and maintenance are differentially regulated (2010), Mol. Cell. Neurosci., 44, 318-329.
Organisms: Mus musculus
Expression: up-regulated (high levels of epidermal growth factor receptor are expressed in response to exogenous epidermal growth factor)
Source tissue: hippocampus; neural stem cell

Ferguson, E.L.; Richardson, S.C.; Duncan, R. Studies on the mechanism of action of dextrin-phospholipase A2 and its suitability for use in combination therapy (2010), Mol. Pharm., 7, 510-521.
Organisms: Homo sapiens
Inhibitors (-): doxorubicin; gefitinib
Source tissue: MCF-7 cell

Bukowski, R.M.; Yasothan, U.; Kirkpatrick, P. Pazopanib (2010), Nat. Rev. Drug Discov., 9, 17-18.
Organisms: Homo sapiens
Natural substrates and products: ATP + a [protein]-L-tyrosine -> ADP + a [protein]-L-tyrosine phosphate
Cofactors: ATP
Inhibitors (-): pazopanib (i.e. 5-[[4-[(2,3-dimethyl-2H-indazol-6-yl)methylamino]-2-pyrimidinyl]amino]-2-methylbenzenesulphonamide, potent inhibitor of vascular endothelial growth factor receotors 1, 2, and 3, platelet-derived growth factor receptor alpha, platelet-derived growth factor receptor beta, and KIT); sorafenib; sunitinib

Amos, P.J.; Kapur, S.K.; Stapor, P.C.; Shang, H.; Bekiranov, S.; Khurgel, M.; Rodeheaver, G.T.; Peirce, S.M.; Katz, A.J. Human adipose-derived stromal cells accelerate diabetic wound healing: impact of cell formulation and delivery (2010), Tissue Eng. Part A, 16, 1595-1606.
Organisms: Rattus norvegicus
Source tissue: adipose-derived stromal cell

Bennasroune, A.; Mazot, P.; Boutterin, M.; Vigny, M. Activation of the orphan receptor tyrosine kinase ALK by zinc (2010), Biochem. Biophys. Res. Commun., 398, 702-706.
Organisms: Homo sapiens
Metals and ions: Zn2+ (presence of Zn2+ at 0.1 mM rapidly activates isoform ALK. This activation is dependent of ALK tyrosine kinase activity and dimerization of the receptor but is independent of Src family kinase activity. Addition of sodium pyrithione, a zinc ionophore, leads to a further activation of ALK. This stronger activation is dependent of Src family kinase but independent of ALK activity and dimerization)
Cloning: expression in HEK-293 cell

Fukushima, T.; Arai, T.; Ariga-Nedachi, M.; Okajima, H.; Ooi, Y.; Iijima, Y.; Sone, M.; Cho, Y.; Ando, Y.; Kasahara, K.; Ozoe, A.; Yoshihara, H.; Chida, K.; Okada, S.; Kopchick, J.; Asano, T.; Hakuno, F.; Takahashi, S. Insulin receptor substrates form high-molecular-mass complexes that modulate their availability to insulin/insulin-like growth factor-I receptor tyrosine kinases (2011), Biochem. Biophys. Res. Commun., 404, 767-773.
Organisms: Mus musculus, Rattus norvegicus
Substrates and products: ATP + insulin receptor substrate 1-L-tyrosine -> ADP + insulin receptor substrate 1-L-tyrosine phosphate (product: tyrosine phosphorylation of insulin receptor substrate-1 by insulin receptor is decreased when insulin receptor substrate-1 is contained in high-molecular mass complexes prepared from 3T3-L1 adipocytes treated with tumor necrosis factor-alpha. Cytokine/hormone-induced formation of high-molecular mass complexes modulates availability of insulin receptor substrates to receptor tyrosine kinases) [Mus musculus]; ATP + insulin receptor substrate 2-L-tyrosine -> ADP + insulin receptor substrate 2-L-tyrosine phosphate (product: tyrosine phosphorylation of insulin receptor substrate-2 by insulin-like growth factor IGF-I receptor is increased when insulin receptor substrate-2 is contained in high-molecular-mass complexes prepared from FRTL-5 thyrocytes treated with dibutyryl cAMP. Cytokine/hormone-induced formation of high-molecular mass complexes modulates availability of insulin receptor substrates to receptor tyrosine kinases) [Rattus norvegicus]
Activators (+): dibutyryl cAMP (tyrosine phosphorylation of insulin receptor substrate-2 by insulin-like growth factor IGF-I receptor is increased when insulin receptor substrate-2 is contained in high-molecular-mass complexes prepared from FRTL-5 thyrocytes treated with dibutyryl cAMP. Cytokine/hormone-induced formation of high-molecular mass complexes modulates availability of insulin receptor substrates to receptor tyrosine kinases) [Rattus norvegicus]; tumor necrosis factor-alpha (tyrosine phosphorylation of insulin receptor substrate-1 by insulin receptor is decreased when insulin receptor substrate-1 is contained in high-molecular mass complexes prepared from 3T3-L1 adipocytes treated with tumor necrosis factor-alpha.Cytokine/hormone-induced formation of high-molecular mass complexes modulates availability of insulin receptor substrates to receptor tyrosine kinases) [Mus musculus]
Source tissue: 3T3-L1 cell [Mus musculus]; FRTL-5 cell [Rattus norvegicus]

He, L.; Shobnam, N.; Hristova, K. Specific inhibition of a pathogenic receptor tyrosine kinase by its transmembrane domain (2011), Biochim. Biophys. Acta, 1808, 253-259.
Organisms: Homo sapiens, Rattus norvegicus
Post-translational modification: phosphoprotein (the transmembrane domain of mutant V664E specifically inhibits the phosphorylation of full-length mutant V664E, while the wild-type transmembrane domain does not. Mutant V664E transmembrane domain does not affect the phosphorylation levels of human full-length tyrosine kinase receptor FGFR3 mutant A391E) [Rattus norvegicus, Homo sapiens]
Variants: A391E (germ-line mutation in Crouzon syndrome with acanthosis nigricans. The transmembrane domains are able to dimerize, and mutation A391E increases the cross-linking propensities of the two domains) [Homo sapiens]; expression of the isolated transmembrane domain in HEK 293 and B104-1-1 cells and localization to the cell membrane. The transmembrane domains are able to dimerize, and mutation A391E increases the cross-linking propensities of the two domains [Homo sapiens]; expression of the isolated transmembrane domain in HEK 293 and B104-1-1 cells and localization to the cell membrane. The transmembrane domains are able to dimerize, and mutation V664E increases the cross-linking propensities of the two domains. The transmembrane domain of mutant V664E specifically inhibits the phosphorylation of full-length mutant V664E, while the wild-type transmembrane domain does not. Mutant V664E transmembrane domain does not affect the phosphorylation levels of human full-length tyrosine kinase receptor FGFR3 mutant A391E [Rattus norvegicus]; V664E (oncogenic mutation in TM domain, mutation increases the dimerizing propensities of the transmembrane domains) [Rattus norvegicus]
Cloning: expression in HEK 293 and B104-1-1 cells [Rattus norvegicus, Homo sapiens]

Gangjee, A.; Namjoshi, O.; Ihnat, M.; Buchanan, A. The contribution of a 2-amino group on receptor tyrosine kinase inhibition and antiangiogenic activity in 4-anilinosubstituted pyrrolo[2,3-d]pyrimidines (2010), Bioorg. Med. Chem. Lett., 20, 3177-3181.
Organisms: Homo sapiens
Inhibitors (-): 6-(1H-indol-5-ylmethyl)-4-phenyl-7H-pyrrolo[2,3-d]pyrimidin-2-amine; 6-(1H-indol-5-ylmethyl)-4-phenyl-7H-pyrrolo[2,3-d]pyrimidine; 6-(3-bromobenzyl)-4-phenyl-7H-pyrrolo[2,3-d]pyrimidin-2-amine; 6-(3-bromobenzyl)-4-phenyl-7H-pyrrolo[2,3-d]pyrimidine; 6-[4-fluoro-3-(trifluoromethyl)benzyl]-4-phenyl-7H-pyrrolo[2,3-d]pyrimidin-2-amine; 6-[4-fluoro-3-(trifluoromethyl)benzyl]-4-phenyl-7H-pyrrolo[2,3-d]pyrimidine; the inclusion of a 2-amino group in pyrrolo[2,3-d]pyrimidines improves multiple receptor tyrosine kinase inhibition and antiangiogenic activity. The 2-amino analogs are better against epidermal growth factor receptor EGFR and platelet derived growth factor PDGFR-beta in whole cell inhibition assays and in the A-431 cytotoxicity assay compared to the 2-deamino analogs. The 2-deamino analogs are more potent inhibitors against vascular endothelial growth factor VEGFR-2 than the corresponding 2-amino compounds; the inclusion of a 2-amino group in pyrrolo[2,3-d]pyrimidines improves multiple receptor tyrosine kinase inhibition and antiangiogenic activity. The 2-amino analogs are better against epidermal growth factor receptor EGFR and platelet derived growth factor PDGFR-beta in whole cell inhibition assays and in the A-431 cytotoxicity assay compared to the 2-deamino analogs. The 2-deamino analogs are more potent inhibitors against vascular endothelial growth factor VEGFR-2 than the corresponding 2-amino compounds; the inclusion of a 2-amino group in pyrrolo[2,3-d]pyrimidines improves multiple receptor tyrosine kinase inhibition and antiangiogenic activity. The 2-amino analogs are better against epidermal growth factor receptor EGFR and platelet derived growth factor PDGFR-beta in whole cell inhibition assays and in the A-431 cytotoxicity assay compared to the 2-deamino analogs. The 2-deamino analogs are more potent inhibitors against vascular endothelial growth factor VEGFR-2 than the corresponding 2-amino compounds; the inclusion of a 2-amino group in pyrrolo[2,3-d]pyrimidines improves multiple receptor tyrosine kinase inhibition and antiangiogenic activity. The 2-amino analogs are better against epidermal growth factor receptor EGFR and platelet derived growth factor PDGFR-beta in whole cell inhibition assays and in the A-431 cytotoxicity assay compared to the 2-deamino analogs. The 2-deamino analogs are more potent inhibitors against vascular endothelial growth factor VEGFR-2 than the corresponding 2-amino compounds
IC50: 0.0003 mM for 6-(3-bromobenzyl)-4-phenyl-7H-pyrrolo[2,3-d]pyrimidin-2-amine (pH not specified in the publication, temperature not specified in the publication); 0.0085 mM for 6-(3-bromobenzyl)-4-phenyl-7H-pyrrolo[2,3-d]pyrimidine (pH not specified in the publication, temperature not specified in the publication); 0.0118 mM for 6-(3-bromobenzyl)-4-phenyl-7H-pyrrolo[2,3-d]pyrimidin-2-amine (pH not specified in the publication, temperature not specified in the publication); 0.025 mM for 6-(1H-indol-5-ylmethyl)-4-phenyl-7H-pyrrolo[2,3-d]pyrimidin-2-amine (pH not specified in the publication, temperature not specified in the publication); 0.031 mM for 6-(1H-indol-5-ylmethyl)-4-phenyl-7H-pyrrolo[2,3-d]pyrimidine (pH not specified in the publication, temperature not specified in the publication); 0.0451 mM for 6-(3-bromobenzyl)-4-phenyl-7H-pyrrolo[2,3-d]pyrimidin-2-amine (pH not specified in the publication, temperature not specified in the publication); 0.05 mM for 6-(3-bromobenzyl)-4-phenyl-7H-pyrrolo[2,3-d]pyrimidin-2-amine (pH not specified in the publication, temperature not specified in the publication); 0.056 mM for 6-(1H-indol-5-ylmethyl)-4-phenyl-7H-pyrrolo[2,3-d]pyrimidine (pH not specified in the publication, temperature not specified in the publication); 0.057 mM for 6-[4-fluoro-3-(trifluoromethyl)benzyl]-4-phenyl-7H-pyrrolo[2,3-d]pyrimidine (pH not specified in the publication, temperature not specified in the publication); 0.077 mM for 6-(1H-indol-5-ylmethyl)-4-phenyl-7H-pyrrolo[2,3-d]pyrimidin-2-amine (pH not specified in the publication, temperature not specified in the publication); 0.09 mM for 6-[4-fluoro-3-(trifluoromethyl)benzyl]-4-phenyl-7H-pyrrolo[2,3-d]pyrimidin-2-amine (pH not specified in the publication, temperature not specified in the publication); 0.104 mM for 6-(1H-indol-5-ylmethyl)-4-phenyl-7H-pyrrolo[2,3-d]pyrimidine (pH not specified in the publication, temperature not specified in the publication); 0.112 mM for 6-(3-bromobenzyl)-4-phenyl-7H-pyrrolo[2,3-d]pyrimidine (pH not specified in the publication, temperature not specified in the publication); 0.122 mM for 6-[4-fluoro-3-(trifluoromethyl)benzyl]-4-phenyl-7H-pyrrolo[2,3-d]pyrimidin-2-amine (pH not specified in the publication, temperature not specified in the publication); 0.129 mM for 6-(3-bromobenzyl)-4-phenyl-7H-pyrrolo[2,3-d]pyrimidine (pH not specified in the publication, temperature not specified in the publication); 0.164 mM for 6-[4-fluoro-3-(trifluoromethyl)benzyl]-4-phenyl-7H-pyrrolo[2,3-d]pyrimidine (pH not specified in the publication, temperature not specified in the publication); 0.2 mM for 6-(3-bromobenzyl)-4-phenyl-7H-pyrrolo[2,3-d]pyrimidine (pH not specified in the publication, temperature not specified in the publication); 0.2 mM for 6-[4-fluoro-3-(trifluoromethyl)benzyl]-4-phenyl-7H-pyrrolo[2,3-d]pyrimidine (pH not specified in the publication, temperature not specified in the publication); 0.2 mM for 6-[4-fluoro-3-(trifluoromethyl)benzyl]-4-phenyl-7H-pyrrolo[2,3-d]pyrimidin-2-amine (pH not specified in the publication, temperature not specified in the publication); 0.2 mM for 6-(1H-indol-5-ylmethyl)-4-phenyl-7H-pyrrolo[2,3-d]pyrimidin-2-amine (pH not specified in the publication, temperature not specified in the publication); 0.223 mM for 6-(1H-indol-5-ylmethyl)-4-phenyl-7H-pyrrolo[2,3-d]pyrimidine (pH not specified in the publication, temperature not specified in the publication); 0.5 mM for 6-[4-fluoro-3-(trifluoromethyl)benzyl]-4-phenyl-7H-pyrrolo[2,3-d]pyrimidine (pH not specified in the publication, temperature not specified in the publication)

Ducray, R.; Jones, C.; Jung, F.; Simpson, I.; Curwen, J.; Pass, M. Novel imidazo[1,2-a]pyridine based inhibitors of the IGF-1 receptor tyrosine kinase: Optimization of the aniline (2011), Bioorg. Med. Chem. Lett., 21, 4702-4704.
Organisms: Homo sapiens
Inhibitors (-): 2-[7-(4-[[4-(imidazo[1,2-a]pyridin-3-yl)pyrimidin-2-yl]amino]-3-methoxyphenyl)-9-oxa-3,7-diazabicyclo[3.3.1]non-3-yl]ethanol (compound shows good IGF-1R inhibitory activity in a cellular assay and a high free fraction in human plasma. However this compound shows a higher affinity for the hERG channel); 4-(imidazo[1,2-a]pyridin-3-yl)-N-[2-methoxyphenyl-4-(4-piperidinyl)]pyrimidin-2-amine; 4-(imidazo[2-methoxy-4-(9-oxa-3,7-diazabicyclo[3.3.1]non-3-yl)phenyl])pyrimidin-2-amine
IC50: 0.000004 mM for 4-(imidazo[2-methoxy-4-(9-oxa-3,7-diazabicyclo[3.3.1]non-3-yl)phenyl])pyrimidin-2-amine (pH not specified in the publication, temperature not specified in the publication); 0.000004 mM for 2-[7-(4-[[4-(imidazo[1,2-a]pyridin-3-yl)pyrimidin-2-yl]amino]-3-methoxyphenyl)-9-oxa-3,7-diazabicyclo[3.3.1]non-3-yl]ethanol (pH not specified in the publication, temperature not specified in the publication); 0.000005 mM for 4-(imidazo[1,2-a]pyridin-3-yl)-N-[2-methoxyphenyl-4-(4-piperidinyl)]pyrimidin-2-amine (pH not specified in the publication, temperature not specified in the publication)

Allen, J.; Bardelle, C.; Blades, K.; Buttar, D.; Chapman, L.; Colclough, N.; Dossetter, A.; Garner, A.; Girdwood, A.; Lambert, C.; Leach, A.; Law, B.; Major, J.; Plant, H.; Slater, A. The discovery of benzanilides as c-Met receptor tyrosine kinase inhibitors by a directed screening approach (2011), Bioorg. Med. Chem. Lett., 21, 5224-5229.
Organisms: Homo sapiens
Inhibitors (-): 2-[(2-cyanobenzyl)oxy]-N-(3-hydroxyphenyl)-4-[3-(pyrrolidin-1-yl)propoxy]benzamide (most potent inhibitor in a series of benzanilides. Effect depends on the 3'-OH-Ph and 2''-CN-benzyl working co-operatively to deliver maximum inhibition. Modeling studies suggest a novel binding mode, incorporating a water molecule bound between these two groups and concomitant binding to the hinge)
Crystal structure: molecular docking of inhibitor 2-[(2-cyanobenzyl)oxy]-N-(3-hydroxyphenyl)-4-[3-(pyrrolidin-1-yl)propoxy]benzamide. The 3'-OH group acts as a hinge binder to Tyr1159 and an internal H-bond is present between the amide NH and benzyl ether oxygen. The central phenyl ring is tight against the protein surface with the basic amine side chain protruding into the solvent and near a region of acidic residues
Cloning: recombinant truncated enzyme

Chin, Y.; Kong, J.; Han, S. Flavonoids as receptor tyrosine kinase FLT3 inhibitors (2013), Bioorg. Med. Chem. Lett., 23, 1768-1770.
Organisms: Homo sapiens
Inhibitors (-): luteolin (luteolin is a potent receptor-type tyrosine-protein kinase FLT3 inhibitor. Luteolin suppresses cell proliferation in MV4,11 cells with constitutively activated FLT3); MFCD09840836; quercetin
IC50: 0.0000082 mM for MFCD09840836 (pH not specified in the publication, temperature not specified in the publication); 0.00059 mM for quercetin (pH not specified in the publication, temperature not specified in the publication); 0.00083 mM for luteolin (pH not specified in the publication, temperature not specified in the publication)

Khanwelkar, R.; Chen, G.; Wang, H.; Yu, C.; Huang, C.; Lee, O.; Chen, C.; Hwang, C.; Ko, C.; Chou, N.; Lin, M.; Wang, L.; Chen, Y.; Hseu, T.; Chang, C.; Hsu, H.; Lin, H.; Shih, Y.; Chou, S.; Tseng, H.; Liu, C.; Tu, C.; Hu, T.; Tsai, Y.; Chern, J. Synthesis and structure-activity relationship of 6-arylureido-3-pyrrol-2-ylmethylideneindolin-2-one derivatives as potent receptor tyrosine kinase inhibitors (2010), Bioorg. Med. Chem., 18, 4674-4686.
Organisms: Homo sapiens
Inhibitors (-): (Z)-5-[6-[3-(4-methoxyphenyl)-ureido]-2-oxo-1,2-dihydroindol-3-ylidene-methyl]-4-methyl-1H-pyrrole-3-carboxylic acid (potent inhibitor against tyrosine kinases, including VEGFR and PDGFR families, as well as Aurora kinases)
IC50: 0.00000098 mM for (Z)-5-[6-[3-(4-methoxyphenyl)-ureido]-2-oxo-1,2-dihydroindol-3-ylidene-methyl]-4-methyl-1H-pyrrole-3-carboxylic acid (pH 7.5, 22°C)

Gangjee, A.; Zaware, N.; Raghavan, S.; Yang, J.; Thorpe, J.; Ihnat, M. N4-(3-bromophenyl)-7-(substituted benzyl) pyrrolo[2,3-d]pyrimidines as potent multiple receptor tyrosine kinase inhibitors: Design, synthesis, and in vivo evaluation (2012), Bioorg. Med. Chem., 20, 2444-2454.
Organisms: Homo sapiens
Inhibitors (-): N4-(3-bromo-phenyl)-7-(3,4,5-trimethoxy-benzyl)-7H-pyrrolo[2,3-d]pyrimidine-2,4-diamine (dual inhibitor of platelet derived growth factor recptor-beta and vascular endothelial growth factor receptor 2; dual inhibitor of platelet derived growth factor recptor-beta and vascular endothelial growth factor receptor 2); N4-(3-bromophenyl)-7-(1-naphthylmethyl)-7H-pyrrolo[2,3-d]pyrimidine-2,4-diamine; N4-(3-bromophenyl)-7-(2-chlorobenzyl)-7H-pyrrolo[2,3-d]pyrimidine-2,4-diamine (dual inhibitor of platelet derived growth factor recptor-beta and vascular endothelial growth factor receptor 2. In a COLO-205, in vivo tumor mouse model, compound demonstrates inhibition of tumor growth, metastasis, and tumor angiogenesis; dual inhibitor of platelet derived growth factor recptor-beta and vascular endothelial growth factor receptor 2. In a COLO-205, in vivo tumor mouse model, compound demonstrates inhibition of tumor growth, metastasis, and tumor angiogenesis)
IC50: 0.0015 mM for N4-(3-bromophenyl)-7-(2-chlorobenzyl)-7H-pyrrolo[2,3-d]pyrimidine-2,4-diamine (pH not specified in the publication, temperature not specified in the publication); 0.0018 mM for N4-(3-bromo-phenyl)-7-(3,4,5-trimethoxy-benzyl)-7H-pyrrolo[2,3-d]pyrimidine-2,4-diamine (pH not specified in the publication, temperature not specified in the publication); 0.0149 mM for N4-(3-bromophenyl)-7-(1-naphthylmethyl)-7H-pyrrolo[2,3-d]pyrimidine-2,4-diamine (pH not specified in the publication, temperature not specified in the publication); 0.0179 mM for N4-(3-bromophenyl)-7-(2-chlorobenzyl)-7H-pyrrolo[2,3-d]pyrimidine-2,4-diamine (pH not specified in the publication, temperature not specified in the publication); 0.0257 mM for N4-(3-bromo-phenyl)-7-(3,4,5-trimethoxy-benzyl)-7H-pyrrolo[2,3-d]pyrimidine-2,4-diamine (pH not specified in the publication, temperature not specified in the publication); 0.129 mM for N4-(3-bromophenyl)-7-(1-naphthylmethyl)-7H-pyrrolo[2,3-d]pyrimidine-2,4-diamine (pH not specified in the publication, temperature not specified in the publication)
Source tissue: A-431 cell; OVCAR-8 cell; SF-539 cell
Crystal structure: molecular docking studies using inhibitor N4-(3-bromophenyl)-7-(2-chlorobenzyl)-7H-pyrrolo[2,3-d]pyrimidine-2,4-diamine. The compound binds to the ATP binding site of platelet derived growth factor receptor-beta with the pyrrolo[2,3-d]pyrimidine portion occupying the adenine binding site; molecular docking studies using inhibitor N4-(3-bromophenyl)-7-(2-chlorobenzyl)-7H-pyrrolo[2,3-d]pyrimidine-2,4-diamine. The pyrrolo[2,3-d]pyrimidine ring occupies the adenine binding portion of the ATP binding site. The 2-NH2 moiety is involved in a hydrogen bond with Glu915 in the Hinge region while the N3 and 4-anilino NH are involved in hydrogen bonds with the backbone of Cys917 in the Hinge region.

Gangjee, A.; Kurup, S.; Ihnat, M.; Thorpe, J.; Disch, B. N4-Aryl-6-substitutedphenylmethyl-7H-pyrrolo[2,3-d]pyrimidine-2, 4-diamines as receptor tyrosine kinase inhibitors (2012), Bioorg. Med. Chem., 20, 910-914.
Organisms: Homo sapiens
Inhibitors (-): N4-(2-fluoro-4-chlorophenyl)-6-(2,5-dimethoxybenzyl)-7H-pyrrolo[2,3-d]pyrimidine-2,4-diamine (shows potent inhibition of VEGFR-2 over EGFR, platelet-derived growth factor receptor-beta and VEGFR-1; shows potent inhibition of VEGFR-2 over EGFR, platelet-derived growth factor receptor-beta and VEGFR-1); N4-(4-chloro-2-fluorophenyl)-6-(1-naphthylmethyl)-7H-pyrrolo[2,3-d]pyrimidine-2,4-diamine (shows potent inhibition of VEGFR-2 over EGFR, platelet-derived growth factor receptor-beta and VEGFR-1; shows potent inhibition of VEGFR-2 over EGFR, platelet-derived growth factor receptor-beta and VEGFR-1); N4-(4-chloro-2-fluorophenyl)-6-(2-methylbenzyl)-7H-pyrrolo[2,3-d]pyrimidine-2,4-diamine (potent, multiple receptor tyrosine kinase inhibitor; potent, multiple receptor tyrosine kinase inhibitor); N4-(4-chlorophenyl)-6-(2,5-dimethoxybenzyl)-7H-pyrrolo[2,3-d]pyrimidine-2,4-diamine (potent, multiple receptor tyrosine kinase inhibitor; potent, multiple receptor tyrosine kinase inhibitor)
IC50: 0.0001 mM for N4-(2-fluoro-4-chlorophenyl)-6-(2,5-dimethoxybenzyl)-7H-pyrrolo[2,3-d]pyrimidine-2,4-diamine (pH not specified in the publication, temperature not specified in the publication); 0.00048 mM for N4-(4-chloro-2-fluorophenyl)-6-(1-naphthylmethyl)-7H-pyrrolo[2,3-d]pyrimidine-2,4-diamine (pH not specified in the publication, temperature not specified in the publication); 0.0152 mM for N4-(4-chlorophenyl)-6-(2,5-dimethoxybenzyl)-7H-pyrrolo[2,3-d]pyrimidine-2,4-diamine (pH not specified in the publication, temperature not specified in the publication); 0.016 mM for N4-(4-chloro-2-fluorophenyl)-6-(2-methylbenzyl)-7H-pyrrolo[2,3-d]pyrimidine-2,4-diamine (pH not specified in the publication, temperature not specified in the publication); 0.0298 mM for N4-(4-chloro-2-fluorophenyl)-6-(2-methylbenzyl)-7H-pyrrolo[2,3-d]pyrimidine-2,4-diamine (pH not specified in the publication, temperature not specified in the publication); 0.0567 mM for N4-(4-chlorophenyl)-6-(2,5-dimethoxybenzyl)-7H-pyrrolo[2,3-d]pyrimidine-2,4-diamine (pH not specified in the publication, temperature not specified in the publication); 0.185 mM for N4-(2-fluoro-4-chlorophenyl)-6-(2,5-dimethoxybenzyl)-7H-pyrrolo[2,3-d]pyrimidine-2,4-diamine (pH not specified in the publication, temperature not specified in the publication); 0.2 mM for N4-(4-chloro-2-fluorophenyl)-6-(1-naphthylmethyl)-7H-pyrrolo[2,3-d]pyrimidine-2,4-diamine (pH not specified in the publication, temperature not specified in the publication)

Gangjee, A.; Namjoshi, O.; Yu, J.; Ihnat, M.; Thorpe, J.; Bailey-Downs, L. N2-Trimethylacetyl substituted and unsubstituted-N 4-phenylsubstituted-6-(2-pyridin-2-ylethyl)-7H-pyrrolo[2,3-d] pyrimidine-2,4-diamines: Design, cellular receptor tyrosine kinase inhibitory activities and in vivo evaluation as antiangiogenic, antimetasta (2013), Bioorg. Med. Chem., 21, 1312-1323.
Organisms: Homo sapiens
Inhibitors (-): N4-(3-bromo,4-fluorophenyl)-6-(2-pyridin-2-yl-ethyl)-7H-pyrrolo[2,3-d]pyrimidine-2,4-diamine (in an in vivo B16-F10 syngeneic mouse tumor model, compound exhibits significant reduction in tumor growth rate, in tumor vascular density and in metastases to the lung compared to the control; in an in vivo B16-F10 syngeneic mouse tumor model, compound exhibits significant reduction in tumor growth rate, in tumor vascular density and in metastases to the lung compared to the control; in an in vivo B16-F10 syngeneic mouse tumor model, compound exhibits significant reduction in tumor growth rate, in tumor vascular density and in metastases to the lung compared to the control)
IC50: 0.0241 mM for N4-(3-bromo,4-fluorophenyl)-6-(2-pyridin-2-yl-ethyl)-7H-pyrrolo[2,3-d]pyrimidine-2,4-diamine (pH not specified in the publication, temperature not specified in the publication); 0.0859 mM for N4-(3-bromo,4-fluorophenyl)-6-(2-pyridin-2-yl-ethyl)-7H-pyrrolo[2,3-d]pyrimidine-2,4-diamine (pH not specified in the publication, temperature not specified in the publication); 0.0936 mM for N4-(3-bromo,4-fluorophenyl)-6-(2-pyridin-2-yl-ethyl)-7H-pyrrolo[2,3-d]pyrimidine-2,4-diamine (pH not specified in the publication, temperature not specified in the publication)

Gajadhar, A.; Guha, A. A proximity ligation assay using transiently transfected, epitope-tagged proteins: Application for in situ detection of dimerized receptor tyrosine kinases (2010), Biotechniques, 48, 145-152.
Organisms: Homo sapiens
Application: analysis proximity ligation assay-based methodology for in situ visualization and quantification of ligand-dependent EGFR receptor dimerization in intact cells. Using the approach combined with a universally applicable epitope tagging strategy, EGFR dimers can be detect in cells transiently co-expressing FLAG-tagged and MYC-tagged human EGFRs. Data strongly suggest that the method can be used to detect ligand-dependent EGFR dimerization, and the signal is generated in a protein interaction-based manner

Huang, C.; Tsai, M.; Chang, T.; Tang, W.; Chen, S.; Lai, H.; Lin, T.; Yang, J.; Yang, P.; Shih, J.; Lin, S. ALDH-positive lung cancer stem cells confer resistance to epidermal growth factor receptor tyrosine kinase inhibitors (2013), Cancer Lett., 328, 144-151.
Organisms: Homo sapiens
Source tissue: PC-9 cell (gefitinib-sensitive cells with EGFR mutation, and derivative PC9/gef, i.e. gefitinib-resistant cells)
Application: medicine (aldehyde dehydrogenase ALDH1A1-positive lung cancer cells display resistance to gefitinib, compared to ALDH1A1-negative lung cancer cells. Lung cancer cells with resistance to EGFR tyyrosine kinase inhibitors and chemotherapy drugs contain significantly increased proportions of ALDH1A1-positive cells. ALDH1A1 positivity in cancer stem cells may confer resistance to EGFR tyrosine kinase inhibitors in lung cancer)

Kim, W.; Prudkin, L.; Feng, L.; Kim, E.; Hennessy, B.; Lee, J.; Lee, J.; Glisson, B.; Lippman, S.; Wistuba, I.; Hong, W.; Lee, H. Epidermal growth factor receptor and K-Ras mutations and resistance of lung cancer to insulin-like growth factor 1 receptor tyrosine kinase inhibitors (2012), Cancer, 118, 3993-4003.
Organisms: Homo sapiens
Application: medicine (phosphorylated insulinlike growth factor 1 receptor/insulin receptor expression in nonsmall cell lung cancer specimens is associated with a history of tobacco smoking, squamous cell carcinoma histology, mutant K-Ras, and wild-type EGFR, all of which have been strongly associated with poor response to EGFR tyrosine kinase inhibitors. Insulinlike growth factor 1 receptor tyrosine kinase inhibitors exhibit significant antitumor activity in nonsmall cell lung cancer cells with wild-type EGFR and wild-type K-Ras but not in those with mutations in these genes. Introduction of mutant K-Ras attenuates the effects of insulinlike growth factor 1 receptor tyrosine kinase inhibitors on nonsmall cell lung cancer cells expressing wild-type K-Ras. Conversely, inactivation of mitogen-activated protein kinase/extracellular signal-regulated kinase kinase restores sensitivity to IGF-tyrosine kinase inhibitors in cells carrying mutant K-Ras)

Singla, N.; Erdjument-Bromage, H.; Himanen, J.; Muir, T.; Nikolov, D. A semisynthetic Eph receptor tyrosine kinase provides insight into ligand-induced kinase activation (2011), Chem. Biol., 18, 361-371.
Organisms: Homo sapiens
Function: metabolism (Eph receptor tyrosine kinases are activated upon ephrin binding via a sequential and ordered autophosphorylation process where residue YJM2 is phosphorylated first, followed by YJM1, and, finally by Yact. The Eph kinase activity most closely correlates with the phosphorylation status of the juxtamembrane region and not that of the activation loop. Eph kinase activity is primarily correlated with phosphorylation of residue YJM2 and not of the adjacent YJM1)
Post-translational modification: phosphoprotein (Eph receptor tyrosine kinases are activated upon ephrin binding via a sequential and ordered autophosphorylation process where residue YJM2 is phosphorylated first, followed by YJM1, and, finally by Yact. The Eph kinase activity most closely correlates with the phosphorylation status of the juxtamembrane region and not that of the activation loop. Eph kinase activity is primarily correlated with phosphorylation of residue YJM2 and not of the adjacent YJM1)
Application: synthesis (methodology for generating milligram amounts of functional Eph tyrosine kinase receptor using the protein engineering approach of expressed protein ligation. Stimulation with ligand induces efficient autophosphorylation of the semisynthetic Eph construct. The in vitro phosphorylation of key Eph tyrosine residues upon ligand-induced activation follows a precise and unique order of phosphorylation of the Eph tyrosines in the kinase activation process)

Abou-Seri, S.M. Synthesis and biological evaluation of novel 2,4-bis substituted diphenylamines as anticancer agents and potential epidermal growth factor receptor tyrosine kinase inhibitors (2010), Eur. J. Med. Chem., 45, 4113-4121.
Organisms: Homo sapiens
Inhibitors (-): 2-[5-(benzylthio)-1,3,4-oxadiazol-2-yl]-N-[4-[5-(benzylthio)-1,3,4-oxadiazol-2-yl]phenyl]aniline (49% inhibition at 0.01 mM, antiproliferative activity on human breast cancer cell line MCF-7, IC50 value 0.00073 mM); 4-ethyl-3-[2-[4-(4-ethyl-5-thioxo-4,5-dihydro-1H-1,2,4-triazol-3-yl)phenylamino]phenyl]-1H-1,2,4-triazole-5(4H)-thione (52% inhibition at 0.01 mM, antiproliferative activity on human breast cancer cell line MCF-7, IC50 value 0.00238 mM); N-ethyl-5-[2-[4-(5-(ethylamino)-1,3,4-thiadiazol-2-yl)phenylamino]-phenyl]-1,3,4-thiadiazol-2-amine (97.7% inhibition at 0.01 mM, antiproliferative activity on human breast cancer cell line MCF-7, IC50 value 0.00094 mM)
Crystal structure: molecular docking of inhibitor N-ethyl-5-[2-[4-(5-(ethylamino)-1,3,4-thiadiazol-2-yl)phenylamino]-phenyl]-1,3,4-thiadiazol-2-amine. The 4-(5-ethylamino-1,3,4-thiadiazol-2-yl)phenyl moiety binds the adenine binding pocket. The thiadiazole ring nitrogen N4 interacts with the backbone NH of residue Met793 via hydrogen bond and the 5-ethylamino NH is engaged in a second hydrogen bond with the side-chain OH of Thr 790. The ethyl group is projecting in this narrow pocket near to the Thr790 side-chain

Enzyme: EC 2.7.10.1: receptor protein-tyrosine kinase.
Carrillo-Garcia 2010, Names used: Egfr; epidermal growth factor receptor
Ferguson 2010, Names used: Egfr; epidermal growth factor receptor
Bukowski 2010, Names used: KIT; PDGFR-alpha (isoform); PDGFR-beta (isoform); platelet-derived growth factor receptor; vascular endothelial growth factor; VEGFR1 (isoform); VEGFR2 (isoform); VEGFR3 (isoform)
Amos 2010, Names used: VEGF-R2; VEGF-R3
Bennasroune 2010, Names used: ALK; Anaplastic lymphoma kinase; orphan receptor tyrosine kinase
He 2011, Protein: FGFR3 (P22607) [Homo sapiens]; Erbb2 (P06494) [Rattus norvegicus]
He 2011, Names used: ErbB2 [Rattus norvegicus]; FGFR3 [Homo sapiens]; fibroblast growth factor receptor 3 [Homo sapiens]; Neu [Rattus norvegicus]; receptor tyrosine-protein kinase erbB-2 [Rattus norvegicus]
Gangjee 2010, Protein: EGFR (P00533), PDGFRB (P09619), FLT1 (P17948), KDR (P35968) (EGFR (P00533): EGFR; PDGFRB (P09619): PDGFR-beta; FLT1 (P17948): VEGFR-1; KDR (P35968): VEGFR-2)
Ducray 2011, Names used: IGF-1R; Insulin-like Growth Factor-1 receptor tyrosine kinase
Allen 2011, Protein: MET (P08581) (c-Met kinase)
Allen 2011, Names used: c-Met receptor tyrosine kinase; hepatocyte growth factor receptor
Chin 2013, Protein: FLT3 (P36888) (receptor-type tyrosine-protein kinase FLT3)
Chin 2013, Names used: FLT3; receptor-type tyrosine-protein kinase FLT3
Khanwelkar 2010, Protein: PDGFRA (P16234) (PDGFRalpha)
Khanwelkar 2010, Names used: platelet-derived growth factor receptor alpha
Gangjee 2012a, Protein: PDGFRB (P09619), KDR (P35968)
Gangjee 2012a, Names used: PDGFRB; PDGFRbeta; platelet derived growth factor receptor-beta; vascular endothelial growth factor receptor 2; VEGFR-2
Gangjee 2012b, Protein: FLT1 (P17948), KDR (P35968) (FLT1 (P17948): VEGFR-1; KDR (P35968): VEGFR-2)
Gangjee 2013, Protein: EGFR (P00533), FLT1 (P17948), KDR (P35968) (EGFR (P00533): EGFR; FLT1 (P17948): VEGFR-1; KDR (P35968): VEGFR-2)
Gajadhar 2010, Protein: EGFR (P00533) (EGFR)
Kim 2012, Protein: IGF1R (P08069) (insulin-like growth factor 1 receptor)
Kim 2012, Names used: IGF-1R; insulin-like growth factor 1 receptor
Singla 2011, Protein: EPHA4 (P54764) (EPHA4)
Singla 2011, Names used: Eph receptor tyrosine kinase; EPHA4; ephrin type-A receptor 4
Abou-Seri 2010, Protein: EGFR (P00533) (epidermal growth factor receptor tyrosine kinase)
Abou-Seri 2010, Names used: epidermal growth factor receptor tyrosine kinase